mTORC1 inhibits various steps of autophagy
The Target of Rapamycin Signalling Pathway in Ageing and Lifespan Regulation. Ivana Bjedov, et al. Genes (Basel). 2020 Sep;11(9):1043. PMC7565554, F4

mTORC1 inhibits various steps of autophagy. mTORC1 phosphorylates and inhibits ULK1 and Atg13 which are part of the ULK complex, thereby blocking autophagy initiation step. mTORC1-mediated phosphorylation of Atg14, AMBRA1, and NRBF2 from the PI3KC3 complex I, which is one of the PI3KC3 complexes, negatively regulates autophagosomal nucleation step. mTORC1 also affects maturation of autophagosome through inhibitory phosphorylation of UVRAG. TFEB and TFE3 are transcription factors critical for lysosomal biogenesis and expression of autophagy genes. Different steps in the autophagy process are illustrated and denoted in blue. Bold letters in different complexes denote proteins that are phosphorylated by mTORC1.

Automatic matches of the figure's words to Homo sapiens gene names (unchecked): TFEB, TFE3, ULK1, ATG13, ATG14, UVRAG, ATG101, NRBF2, AMBRA1
